Ferreira2003_CML_generation2 (BioModels BIOMD0000000053)

Organism: cellular organisms
Publication: PMID 12911334
Annotated as: GO:0018205, GO:0005518, DOID:9120, DOID:9351

The model should reproduce the figure 2F of the article.
The equation 7 has been split into equations 7a-7c, in order to take into account the different flux rates of Lysine and CML formation from Schiff.
The model was tested in Jarnac (SBML L2 V1) and Copasi (SBML L2 V3).


Species
- Glucose: initial 0.25; CHEBI:17234; KEGG C00293
- Lysine: initial 0.0034; CHEBI:25094
- Schiff: initial 0
- Amadori: initial 0
- Glyoxal: initial 0; KEGG C14448; CHEBI:34779
- CML: initial 0

Reactions
1. v1a: Lysine + Glucose => Schiff
   rate = compartment * p1 * k1a * Glucose * Lysine
   with p1 = 0.115, k1a = 0.09
2. v1b: Schiff => Lysine + Glucose
   rate = compartment * k1b * Schiff
   with k1b = 0.36
3. v2a: Schiff => Amadori
   rate = compartment * p2 * k2a * Schiff
   with p2 = 0.75, k2a = 0.033
4. v2b: Amadori => Schiff
   rate = compartment * p2 * k2b * Amadori
   with p2 = 0.75, k2b = 0.0012
5. v3: Glucose => Glyoxal
   rate = compartment * ox * p3 * k3 * (Glucose / 0.25)^0.36
   with ox = 1, p3 = 1, k3 = 7.92e-07
6. v4: Amadori => CML
   rate = compartment * ox * p4 * k4 * Amadori
   with ox = 1, p4 = 1, k4 = 8.6e-05
7. v5: Lysine + Glyoxal => CML
   rate = compartment * ox * p5 * k5 * Glyoxal * Lysine
   with ox = 1, p5 = 1, k5 = 0.019
8. v5b: Glyoxal => (nothing)
   rate = compartment * k5b * Glyoxal
   with k5b = 0.0017
9. v6: Schiff => CML
   rate = compartment * ox * p6 * k3 * (Schiff / 0.25)^0.36
   with ox = 1, p6 = 2.7, k3 = 7.92e-07
10. v7a: (nothing) => Lysine
   modifier: Schiff (raises the rate)
   rate = compartment * 0.05 * ox * p7 * k3 * (Schiff / 0.25)^0.36
   with ox = 1, p7 = 60, k3 = 7.92e-07
11. v7b: (nothing) => Glyoxal
   modifier: Schiff (raises the rate)
   rate = compartment * 0.005 * ox * p7 * k3 * (Schiff / 0.25)^0.36
   with ox = 1, p7 = 60, k3 = 7.92e-07
12. v7c: Schiff => (nothing)
   rate = compartment * ox * p7 * k3 * (Schiff / 0.25)^0.36
   with ox = 1, p7 = 60, k3 = 7.92e-07

Rules and equations
- Fraction_Amadori = Amadori / 0.0034
- Fraction_CML = CML / 0.0034